EC 4.2.1.118: 3-dehydroshikimate dehydratase

Class: Lyases (EC 4.-.-.-) > Carbon-oxygen lyases (EC 4.2.-.-) > Hydro-lyases (EC 4.2.1.-)
Reaction catalysed:
- 3-dehydroshikimate = 3,4-dihydroxybenzoate + H2O
Rhea reactions: 3-dehydroshikimate = 3,4-dihydroxybenzoate + H2O (RHEA:24848)
Comments:
- Catalyzes an early step in the biosynthesis of petrobactin, a siderophore produced by many bacteria, including the human pathogen Bacillus anthracis.
Cofactors recorded on its proteins: Mn(2+) (3), Co(2+) (2), Ni(2+) (2), Mg(2+) (2)
Pathways recorded on its proteins:
- Aromatic compound metabolism; 3,4-dihydroxybenzoate biosynthesis; 3,4-dihydroxybenzoate from 3-dehydroquinate (3)
- Aromatic compound metabolism; 3,4-dihydroxybenzoate biosynthesis (2)
- Siderophore biosynthesis; petrobactin biosynthesis (1)

Swiss-Prot proteins (5 in 5 organisms):
- Acinetobacter baylyi (strain ATCC 33305 / BD413 / ADP1): quiC (Q43922)
- Bacillus anthracis: asbF (Q81RQ4)
- Neurospora crassa (strain ATCC 24698 / 74-OR23-1A / CBS 708.71 / DSM 1257 / FGSC 987): qa-4 (P07046)
- Pseudomonas aeruginosa (strain ATCC 15692 / DSM 22644 / CIP 104116 / JCM 14847 / LMG 12228 / 1C / PRS 101 / PAO1): quiC1 (Q9I6P6)
- Pseudomonas putida (strain ATCC 47054 / DSM 6125 / CFBP 8728 / NCIMB 11950 / KT2440): quiC1 (Q88JU3)
